MNXR185710: reaction in the MetaNetX namespace

Reaction: D-alanine (MNXM1105731) + a nascent peptidoglycan with (L-alanyl-gamma-D-glutamyl-meso-2,6-diaminopimelate) tripeptide (MNXM744152) = CPD-17926 (MNXM744173) + H2O (WATER)
Not balanced or not checked.
Compounds:
- D-alanine (MNXM1105731; chebi:57416), C3H7NO2, charge 0, SMILES C[C@@H]([NH3+])C(=O)[O-]
- a nascent peptidoglycan with (L-alanyl-gamma-D-glutamyl-meso-2,6-diaminopimelate) tripeptide (MNXM744152; seedM:cpd34926), C89H141N6O26P2*, charge -4, SMILES [*]O[C@H]1[C@H](O)[C@@H](NC(C)=O)[C@H](O[C@H]2[C@H](O[C@H](C)C(=O)N[C@@H](C)C(=O)N[C@H](CCC(=O)N[C@@H](CCC[C@@H]([NH3+])C(=O)[O-])C(=O)[O-])C(=O)[O-])[C@@H](NC(C)=O)[C@@H](OP(=O)([O-])OP(=O)([O-])OC/C=C(/C)CC/C=C(/C)CC/C=C(/C)CC/C=C(/C)CC/C=C(/C)CC/C=C(/C)CC/C=C(/C)CC/C=C(/C)CC/C=C(\C)CC/C=C(\C)CCC=C(C)C)O[C@@H]2CO)O[C@@H]1CO
- CPD-17926 (MNXM744173; seedM:cpd36129), C92H146N7O27P2*, charge -4, SMILES [*]O[C@H]1[C@H](O)[C@@H](NC(C)=O)[C@H](O[C@H]2[C@H](O[C@H](C)C(=O)N[C@@H](C)C(=O)N[C@H](CCC(=O)N[C@@H](CCC[C@@H]([NH3+])C(=O)[O-])C(=O)N[C@H](C)C(=O)[O-])C(=O)[O-])[C@@H](NC(C)=O)[C@@H](OP(=O)([O-])OP(=O)([O-])OC/C=C(/C)CC/C=C(/C)CC/C=C(/C)CC/C=C(/C)CC/C=C(/C)CC/C=C(/C)CC/C=C(/C)CC/C=C(/C)CC/C=C(\C)CC/C=C(\C)CCC=C(C)C)O[C@@H]2CO)O[C@@H]1CO
- H2O (WATER; mnx:WATER), H2O, charge 0, SMILES [H]O[H]

The same reaction in each source database:
- ModelSEED rxn44409: H2O + CPD-17926 = D-Alanine + a nascent peptidoglycan with (L-alanyl-gamma-D-glutamyl-meso-2,6-diaminopimelate) tripeptide
